# Omoconazole
KEGG drug group DG00369

Class:
* Antifungal
* DG01883  Imidazole antifungal

Members:
* D08296  Omoconazole (INN)
* D01664  Omoconazole nitrate (JAN/USAN)

Comment:
* ATC code: D01AC13 G01AF16
